MNXR157123: Exchange of Succinylacetone

Reaction: 4,6-dioxoheptanoic acid (MNXM82899) [side 1] = 4,6-dioxoheptanoic acid (MNXM82899) [side 2]
Mass and charge balanced. Transport between compartments.
Compounds:
- 4,6-dioxoheptanoic acid (MNXM82899; chebi:87897), C7H10O4, charge 0, SMILES CC(=O)CC(=O)CCC(=O)O

The same reaction in each source database:
- BiGG EX_sucaceto_e (Exchange of Succinylacetone): Succinylacetone [model boundary] = Succinylacetone [extracellular]
- BiGG SUCACETOte (Transport of Succinylacetone): Succinylacetone [extracellular] = Succinylacetone [cytosol]
- VMH SUCACETOte: Succinylacetone [cytosol] => Succinylacetone [extracellular]
